Type: protein
Organism: Homo sapiens

Curated causal relations that act on it:
- KATNAL2 (Katanin p60 ATPase-containing subunit A-like 2) destabilizes [this protein] by binding.
  Evidence (PMID 29136647; Mus musculus, testis): KATNAL2 does not sever microtubules composed of α- and β-tubulin but does interact with δ- and ε-tubulin
- vincaleukoblastine sulfate (chemical) down-regulates the activity of [this protein] by chemical inhibition.
  Evidence (PMID 15579115; Homo sapiens): Tubulin binding molecules have generated considerable interest after the successful introduction of the taxanes into clinical oncology and the widespread use of the vinca alkaloids vincristine and vinblastine. These compounds inhibit cell mitosis by binding to the protein tubulin in the mitotic spindle and preventing polymerization into the MTs.

Regulated entity: TUBE1
Identifier: Q9UJT0
Protein name: Tubulin epsilon chain